A biosynthetic gene cluster
Organism: Sorangium cellulosum So0157-2 (NCBI taxon 1254432)
Biosynthetic class: NRPS, Type I; PKS
Locus: CP003969.1, positions 6952099-7002816. Evidence linking the locus to the compound: Heterologous expression
Annotation: completeness unknown, quality questionable.

Genes, in cluster order
- SCE1572_24670 (AGP37400.1; 280 aa, + strand): hypothetical protein
- SCE1572_24675 (AGP37401.1; 267 aa, + strand): hypothetical protein
- SCE1572_24680 (AGP37402.1; 200 aa, - strand): hypothetical protein. predicted role: regulatory
- SCE1572_24685 (AGP37403.1; 892 aa, + strand): hypothetical protein. predicted role: biosynthetic, additional; domains PPDK_N
- SCE1572_24690 (AGP37404.1; 460 aa, + strand): hypothetical protein. predicted role: transport
- SCE1572_24695 (AGP37405.1; 274 aa, + strand): hypothetical protein. predicted role: biosynthetic, additional; domains PCMT
- SCE1572_24700 (AGP32504.1; 304 aa, - strand): short-chain dehydrogenase. predicted role: biosynthetic, additional
- SCE1572_24705 (AGP37406.1; 1687 aa, + strand): protein kinase. predicted role: regulatory; domains Pkinase
- SCE1572_24710 (AGP37407.1; 704 aa, + strand): hypothetical protein
- SCE1572_24715 (AGP37408.1; 399 aa, + strand): hypothetical protein. predicted role: transport
- SCE1572_24720 (AGP37409.1; 414 aa, + strand): hypothetical protein. predicted role: biosynthetic, additional; domains Trp_halogenase, Pyr_redox_2
- SCE1572_24725 (AGP37410.1; 3715 aa, - strand): peptide synthetase. predicted role: biosynthetic; domain order Condensation_LCL - AMP-binding - PCP - Condensation_LCL - AMP-binding - nMT - PCP - PKS_KS(Hybrid-KS) - PKS_AT - Thioesterase
- SCE1572_24730 (AGP37411.1; 435 aa, + strand): hypothetical protein
- SCE1572_24735 (AGP37412.1; 31 aa, - strand): hypothetical protein
- SCE1572_24740 (AGP37413.1; 185 aa, - strand): hypothetical protein
- SCE1572_24745 (AGP37414.1; 89 aa, - strand): hypothetical protein
- SCE1572_24750 (AGP37415.1; 730 aa, - strand): hypothetical protein
- SCE1572_24755 (AGP37416.1; 292 aa, - strand): hypothetical protein
- SCE1572_24760 (AGP37417.1; 422 aa, - strand): hypothetical protein
- SCE1572_24765 (AGP37418.1; 488 aa, - strand): hypothetical protein

References: doi:10.12211/2096-8280.2021-024

This cluster makes cyclo(n-Me-L-Leu-L-Val), cyclo(n-Me-L-Leu-L-Leu), cyclo(n-Me-L-Leu-L-Ile) (MIBiG BGC0002386).

Compounds
- cyclo(n-Me-L-Leu-L-Val)
- cyclo(n-Me-L-Leu-L-Leu)
- cyclo(n-Me-L-Leu-L-Ile)